# MKS complex
Organism: Drosophila melanogaster
Complex Portal accession: CPX-2339
Also called: B9 complex; Meckel syndrome module; Tectonic complex

Plays a key role in establishing the ciliary transition zone (TZ), a structure found at the cilia base. Organises the TZ Y-shaped links which act as part of a selective barrier that prevents diffusion of proteins between the ciliary cytoplasm and cellular cytoplasm and between the ciliary membrane and plasma membrane.

Gene Ontology: ciliary transition zone assembly (GO:1905349); MKS complex (GO:0036038); Y-shaped link assembly (GO:1905350); ciliary transition zone (GO:0035869)

Components:
1. Cc2d2a (Coiled-coil and C2 domain-containing protein 2A, UniProt A1ZAV1)
2. B9d2 (B9 domain-containing protein 2, UniProt M9MRD5)
3. B9d1 (B9 domain-containing protein 1, UniProt Q9VF59)
4. tctn (Tectonic, UniProt Q9VMH0)
5. Mks1 (Tectonic-like complex member Mks1, UniProt Q9VYM3)

Evidence: biological system reconstruction evidence based on inference from background scientific knowledge used in manual assertion (ECO:0005547)
References: PMID 27577095, PMID 27646273